Truth and consequences of sphingosine-1-phosphate lyase
Truth and consequences of sphingosine-1-phosphate lyase. Ana Aguilar, et al. Adv Biol Regul. ;52(1):17-30. PMC3560305, F2

The de novo biosynthesis of sphingolipids initiates in the endoplasmic reticulum, where L-serine and palmitoyl-CoA are condensed to form the initial sphingoid base, which subsequently undergoes reduction, N-acylation and desaturation to form ceramide. The newly synthesized ceramide is then transported to the golgi apparatus where it is converted to higher order sphingolipids such as sphingomyelin (SM) and glycosphingolipids (GSL). These are transported to the plasma membrane where they are used as structural components. SM and GSL can be degraded in the plasma membrane or lysosome to form ceramide which can be further deacylated back to sphingosine. Sphingosine can be phosphorylated to form sphingosine-1-phosphate (S1P). S1P can be irreversibly degraded by S1P lyase or be dephosphorylated by phosphatases and utilized for the salvage pathway (red arrows).
